Glutamate Metabolism in Escherichia coli O157:H7 str. EC4115
Subsystem of iECH74115_1262, a genome-scale metabolic model of Escherichia coli O157:H7 str. EC4115. It holds 5 reactions and 8 genes.

1. Glutaminase, EC 6.3.5.2, 4.3.3.6, 6.3.5.5, 1.4.7.1, 6.3.5.4, 3.5.1.2, 6.3.4.2, 1.4.1.13, 3.5.1.38
   L-Glutamine + H2O => L-Glutamate + Ammonium  (periplasm)
   Genes: ansB [ECH74115_4260]

2. Glutamine synthetase, EC 6.3.1.2
   ATP + L-Glutamate + Ammonium => ADP + L-Glutamine + H+ + Phosphate  (cytosol)
   Genes: glnA [ECH74115_5316] or puuA [ECH74115_1939]

3. Glutaminase, EC 6.3.5.2, 4.3.3.6, 6.3.5.5, 1.4.7.1, 6.3.5.4, 3.5.1.2, 6.3.4.2, 1.4.1.13, 3.5.1.38
   L-Glutamine + H2O => L-Glutamate + Ammonium  (cytosol)
   Genes: pabB [ECH74115_2541] or glsA1 [ECH74115_0578] or glsA2 [ECH74115_2137]

4. Glutamate Decarboxylase, EC 4.1.1.15
   L-Glutamate + H+ => 4-Aminobutanoate + CO2  (cytosol)
   Genes: gadA [ECH74115_2106]

5. Glutamate dehydrogenase (NADP), EC 1.4.1.13, 1.4.1.3, 1.4.1.4
   L-Glutamate + H2O + NADP+ <=> 2-Oxoglutarate + H+ + NADPH + Ammonium  (cytosol)
   Genes: gdhA [ECH74115_2481]

Genes: glnA, puuA, gadA, gdhA, pabB, glsA1, glsA2, ansB